Glycine, serine and threonine metabolism and Glyoxylate and dicarboxylate metabolism in Kluyveromyces lactis NRRL Y-1140
Subsystem of OptFlux repository model iOD907, a genome-scale metabolic model of Kluyveromyces lactis NRRL Y-1140. It holds 2 reactions and 2 genes.

1. R00372 C3 (Glycine+2-Oxoglutarate=>Glyoxylate+L-Glutamate) (00225), EC 2.6.1.4, 2.6.1.44
   C00026 2-Oxoglutarate + C00037 Glycine -> C00025 L-Glutamate + C00048 Glyoxylate  (cytoplasmic)
   Genes: AGX1_KLULA_KLLA0F08954g
   KEGG R00372

2. R01392 C3 (D-Glycerate+NADP+<=>Hydroxypyruvate+NADPH+H+) (00400), EC 1.1.1.79, 1.1.1.81
   C00258 D-Glycerate + C00006 NADP+ <-> C00005 NADPH + C00080 H+ + C00168 Hydroxypyruvate  (cytoplasmic)
   Genes: GOR1_KLULA_KLLA0C02167g
   KEGG R01392

Genes: AGX1_KLULA_KLLA0F08954g, GOR1_KLULA_KLLA0C02167g